Pathway: fatty acid biosynthesis
Organism: Mycolicibacterium paratuberculosis (strain ATCC BAA-968 / K-10) (Mycobacterium paratuberculosis)

Class: Lipid metabolism

Member: Mycobacterial beta-ketoacyl-[acyl-carrier-protein] synthase III, gene fabH (MAP_4028c), UniProt Q73SP5, EC 2.3.1.301
  dodecanoyl-CoA + malonyl-[ACP] + H(+) => 3-oxotetradecanoyl-[ACP] + CO2 + CoA [RHEA:43640]
  Location: Cytoplasm
  Evidence for the pathway: by sequence model
